Source: MetaCyc pathway diagram

Processes:
1. H+ + all-trans-dodecaprenyl diphosphate + 2-carboxy-1,4-naphthoquinol => DMK-12 + diphosphate + CO2
2. SAM + DMK-12 => SAH + H+ + menaquinol-12

Pathway name: menaquinol-12 biosynthesis

Identifier: PWY-5892
